Equation: 3-O-(alpha-D-mannosyl)-L-threonyl-[protein] + UDP-N-acetyl-alpha-D-glucosamine = 3-O-(N-acetyl-beta-D-glucosaminyl-(1->4)-alpha-D-mannosyl)-L-threonyl-[protein] + UDP + H(+)
Left side:
- 3-O-(alpha-D-mannosyl)-L-threonyl-[protein]: GENERIC:13547; reactive part O-(alpha-D-mannosyl)-L-threonine residue (CHEBI:137323)
- UDP-N-acetyl-alpha-D-glucosamine [UDP-N-acetyl-α-D-glucosamine(2−)]: CHEBI:57705; formula C17H25N3O17P2, charge -2; SMILES CC(=O)N[C@H]1[C@@H](OP(=O)([O-])OP(=O)([O-])OC[C@H]2O[C@@H](n3ccc(=O)[nH]c3=O)[C@H](O)[C@@H]2O)O[C@H](CO)[C@@H](O)[C@@H]1O
Right side:
- 3-O-(N-acetyl-beta-D-glucosaminyl-(1->4)-alpha-D-mannosyl)-L-threonyl-[protein]: GENERIC:13618; reactive part N-acetyl-beta-D-glucosaminyl-(1->4)-alpha-D-mannosyl-L-threonine residue (CHEBI:137540)
- UDP [UDP(3−)]: CHEBI:58223; formula C9H11N2O12P2, charge -3; SMILES O=c1ccn([C@@H]2O[C@H](COP(=O)([O-])OP(=O)([O-])[O-])[C@@H](O)[C@H]2O)c(=O)[nH]1
- H(+) [hydron]: CHEBI:15378; formula H, charge 1; SMILES [H+]
Reaction SMILES (left to right): *N[C@H](C(*)=O)[C@@H](C)O[C@H]1O[C@H](CO)[C@@H](O)[C@H](O)[C@@H]1O.CC(=O)N[C@H]1[C@@H](OP(=O)([O-])OP(=O)([O-])OC[C@H]2O[C@@H](N3C=CC(=O)NC3=O)[C@H](O)[C@@H]2O)O[C@H](CO)[C@@H](O)[C@@H]1O>>*N[C@H](C(*)=O)[C@@H](C)O[C@H]1O[C@H](CO)[C@@H](O[C@@H]2O[C@H](CO)[C@@H](O)[C@H](O)[C@H]2NC(C)=O)[C@H](O)[C@@H]1O.O=C1C=CN([C@@H]2O[C@H](COP(=O)([O-])OP(=O)([O-])[O-])[C@@H](O)[C@H]2O)C(=O)N1.[H+]
Status: approved, chemically balanced.

Enzymes curated in Swiss-Prot (12 proteins, 12 organisms):
- Homo sapiens (Human): POMGNT2 (Q8NAT1; experimental; PMID:23929950, PMID:27066570)
- Bos taurus (Bovine): POMGNT2 (Q5NDF2; by similarity)
- Canis lupus familiaris (Dog) (Canis familiaris): POMGNT2 (Q5NDE9; by similarity)
- Danio rerio (Zebrafish) (Brachydanio rerio): pomgnt2 (Q5NDE5; by similarity)
- Gallus gallus (Chicken): POMGNT2 (Q5NDE8; by similarity)
- Mus musculus (Mouse): Pomgnt2 (Q8BW41; by similarity)
- Pan troglodytes (Chimpanzee): POMGNT2 (Q5NDF1; by similarity)
- Rattus norvegicus (Rat): Pomgnt2 (Q5NDF0; by similarity)
- Takifugu rubripes (Japanese pufferfish) (Fugu rubripes): pomgnt2 (Q5NDE4; by similarity)
- Tetraodon nigroviridis (Spotted green pufferfish) (Chelonodon nigroviridis): pomgnt2 (Q5NDE3; by similarity)
- Xenopus laevis (African clawed frog): pomgnt2 (Q5NDE7; by similarity)
- Xenopus tropicalis (Western clawed frog) (Silurana tropicalis): pomgnt2 (Q5NDE6; by similarity)

Literature: PMID:23929950

Enzyme classification: EC 2.4.1.312, protein O-mannose beta-1,4-N-acetylglucosaminyltransferase
Cross-references: MetaCyc RXN-19399; KEGG R10596; KEGG R11407
Rhea entry RHEA:37663.
